TNFAIP3 (Homo sapiens): relations recorded in Comparative Toxicogenomics Database
Gene-to-gene relations here were derived automatically, often by joining two papers through a shared chemical. They need not mean that one gene acts on the other.

TNFAIP3 changes the state of IL6 [PMID 34416243]; TNF [PMID 8692885, 12167698, 15258597, 16260783, 16543241, 16603398 and 23 more]; TRAF6 [PMID 11463333, 15334086, 19643665, 21127049].
TNFAIP3 controls expression of IL12B [PMID 28673093]; NFE2L2 [PMID 35724838]; SRXN1 [PMID 35724838].
TNFAIP3 has its expression controlled by BRCA1 [PMID 25522274]; GPER1 [PMID 19153601]; IL1B; PRKCG [PMID 28673093]; RELA [PMID 12354380, 12818164, 35724838]; RNF31 [PMID 34416243]; TNF [PMID 21146893, 30096344, 32035082, 35724838]; TNFSF11 [PMID 21127049].
TNFAIP3 has its state changed by AQP7 [PMID 11972053, 32406909]; AQP9 [PMID 11972053, 19341753, 32406909]; AS3MT [PMID 28537708, 32406909]; CA1 [PMID 21035309, 23720494]; CTSL [PMID 23968587, 32406909]; EGF [PMID 1502195, 21035309]; GSTO1 [PMID 16930657, 32406909]; HSPA1B [PMID 16513158, 21035309]; IFNA1 [PMID 16005709, 21035309]; IFNA13 [PMID 16005709, 21035309]; IFNG [PMID 19306086, 21035309]; IL1A [PMID 1502195, 9278552, 21035309]; IL1B [PMID 1502195, 21035309]; IL6 [PMID 16513158, 20471814, 21035309, 21333594]; LEP [PMID 10965932, 21035309]; MCOLN1 [PMID 20864526, 21035309]; MIR182 [PMID 21035309, 22045813]; MIR183 [PMID 21035309, 22045813]; MIR96 [PMID 21035309, 22045813]; NBDY [PMID 21035309, 23720494]; NGB [PMID 19154338, 21035309]; PNP [PMID 12928150, 19248796, 32406909]; PPCDC [PMID 21035309, 23720494]; PSEN1 [PMID 21035309, 21239495]; SLC11A2 [PMID 19306086, 21035309].
TNFAIP3 has its state changed by SLC30A1 [PMID 18615482, 21035309]; SLC30A2 [PMID 17065149, 17126599, 17349999, 19494234, 19496757, 21035309]; SLC30A3 [PMID 17349999, 21035309]; SLC30A5 [PMID 17234632, 21035309]; SLC30A8 [PMID 16984975, 21035309]; SLC39A1 [PMID 11301334, 12888280, 14525987, 15322118, 17126599, 21035309 and 1 more]; SLC39A4 [PMID 12801924, 14709598, 15322118, 17126599, 17202136, 21035309]; SLC39A6 [PMID 12839489, 17126599, 18272141, 21035309]; SLC39A8 [PMID 18390834, 21035309]; SLCO1B1 [PMID 16479312, 32406909]; TNF [PMID 7532385, 16513158, 19306086, 21035309]; TRPM7 [PMID 21035309, 30770447]; TRPV5 [PMID 21035309, 23968883]; TRPV6 [PMID 21035309, 21146870].
TNFAIP3 is affected by (-)-demecolcine [PMID 23649840]; 1,4-phenylenediamine [PMID 20713136]; 1-chloro-2,4-dinitrobenzene [PMID 20146380]; 17beta-estradiol [PMID 19153601, 23373633, 31614463]; 17beta-hydroxy-5alpha-androstan-3-one [PMID 29581250]; 2,3,7,8-tetrachlorodibenzodioxine [PMID 16704738, 32553695, 33387578]; 2,3-dimethoxynaphthalene-1,4-dione [PMID 17547211]; 2-nitrofluorene [PMID 21873647]; 2-palmitoylglycerol [PMID 37199045]; 2-tert-butylhydroquinone [PMID 35724838]; 3,3',4,4',5-pentachlorobiphenyl [PMID 35618242]; 3-isobutyl-1-methyl-7H-xanthine [PMID 16997883]; 4-(N-nitrosomethylamino)-1-(3-pyridyl)butan-1-one [PMID 21873647]; 5-fluorouracil [PMID 16557594]; 8-Br-cAMP [PMID 16997883, 22079614]; Arsenic [PMID 27838757]; Arsenic Trioxide [PMID 17547211, 18231732]; Bardoxolone methyl [PMID 35724838]; Berbamine [PMID 19960011]; CGP 52608 [PMID 28238834]; Clonidine [PMID 21873647]; Copper [PMID 30911355]; D-mannitol [PMID 21873647]; Delta(9)-tetrahydrocannabinol [PMID 29408467, 32103029]; Didecyldimethylammonium [PMID 32763356].
TNFAIP3 is affected by LY294002 [PMID 21173233]; Lactic Acid [PMID 30851411]; Mercury [PMID 17547211]; N(alpha)-methyl-L-tryptophan [PMID 31054353]; N-benzyloxycarbonyl-L-leucyl-L-leucyl-L-leucinal [PMID 34416243]; Polystyrenes [PMID 25102311]; Resveratrol [PMID 15280659]; S-(1,2-dichlorovinyl)-L-cysteine [PMID 35811015]; Silver [PMID 26014281]; Tungsten carbide [PMID 18078969]; Vincristine [PMID 23649840]; Zinc deficiency [PMID 15451058, 20427734, 21035309]; acrolein [PMID 32699268]; adenosine [PMID 24224954]; afimoxifene [PMID 19153601]; aflatoxin B1 [PMID 20106945, 21873647, 22100608, 27153756, 33354967]; aldehyde [PMID 25014914]; all-trans-retinoic acid [PMID 33167477]; alpha-pinene [PMID 32699268]; amiodarone [PMID 19774075]; amphotericin B [PMID 28534445]; andrographolide [PMID 35724838]; antimony(0) [PMID 17547211]; aripiprazole [PMID 31476115]; aristolochic acid A [PMID 33212167].
TNFAIP3 is affected by arsenite(3-) [PMID 32406909, 33129825]; benzene [PMID 19162166, 20359517]; benzo[a]pyrene [PMID 19770486, 20064835, 20106945, 21569818, 21632981, 21873647 and 1 more]; bis(2-chloroethyl) sulfide [PMID 15674843, 18955075, 25102026]; bis(2-ethylhexyl) phthalate [PMID 28673093, 31163220]; bisphenol A [PMID 29275510, 32145629, 32387340]; boron nitride [PMID 30644070]; butan-1-ol [PMID 29432896]; butanal [PMID 26079696]; cadmium atom [PMID 17547211, 21120746, 33040242]; cadmium dichloride [PMID 17547211, 34666113]; caffeine [PMID 35688186]; calcitriol [PMID 21592394]; cannabidiol [PMID 30096889, 33244087]; chelator [PMID 30911355]; choline [PMID 17616785]; chromium atom [PMID 17547211]; cisplatin [PMID 16803524, 21151649, 21791302, 26546572, 27594783]; cobalt atom [PMID 18078969]; cobalt(2+) sulfate [PMID 20713136]; copper(II) sulfate [PMID 19549813]; crocidolite asbestos [PMID 18687144, 24160326, 25351596, 25757056]; crotonaldehyde [PMID 20471460]; cycloheximide [PMID 21146893]; cyclophosphamide [PMID 21873647].
TNFAIP3 is affected by cyclosporin A [PMID 19770486, 20106945, 23958496, 25562108, 27989131]; cylindrospermopsin [PMID 23726867, 24921660]; cytarabine [PMID 21198554]; dexamethasone [PMID 16997883]; diallyl trisulfide [PMID 34995734]; dichloromethane [PMID 20359517]; diclofenac [PMID 21873647]; dieldrin [PMID 31068361]; diethyl maleate [PMID 35724838]; dioxygen [PMID 26516004]; dipotassium bis[mu-tartrato(4-)]diantimonate(2-) trihydrate [PMID 17547211]; diuron [PMID 35967413]; doxorubicin [PMID 29803840]; eriodictyol [PMID 20438634]; etacrynic acid [PMID 35724838]; ethanol [PMID 29432896]; ethyl methanesulfonate [PMID 23649840]; ethylbenzene [PMID 20359517]; eugenol [PMID 20713136]; fenthion [PMID 21538558]; folic acid [PMID 22975265]; formaldehyde [PMID 23649840]; gallic acid [PMID 34408198]; gemcitabine [PMID 17039268]; gold molecular entity [PMID 30096344, 34973136].
TNFAIP3 is affected by homocysteine [PMID 24224954]; ibrutinib [PMID 26254443]; isobutanol [PMID 29432896]; kaempferol [PMID 20438634]; leflunomide [PMID 28988120]; levofloxacin [PMID 32035082]; lipopolysaccharide [PMID 15451058, 20423518, 21127049, 23724058, 24453940, 25890327 and 3 more]; luteolin [PMID 15334063]; methapyrilene [PMID 21873647]; methotrexate [PMID 17696278]; methylarsonous acid [PMID 22108045]; methylisothiazolinone [PMID 31629900]; methylmercury chloride [PMID 23179753]; nickel atom [PMID 25583101]; nickel dichloride [PMID 17312168]; nickel sulfate [PMID 16780908, 18651567, 20146380, 20713136]; nifedipine [PMID 21873647]; o-anisidine [PMID 28089782]; o-xylene [PMID 20359517]; ochratoxin A [PMID 29098329, 30559759]; ozone [PMID 31476115, 32699268]; paclitaxel [PMID 18058816]; panobinostat [PMID 21791302]; pentanal [PMID 26079696]; perfluorononanoic acid [PMID 32588087].
TNFAIP3 is affected by pesticide [PMID 21538558]; phenethyl isothiocyanate [PMID 20423518, 23724058]; phenobarbital [PMID 19159669, 21873647]; phenol [PMID 17547211]; phorbol 13-acetate 12-myristate [PMID 15451058, 20438634, 21035309, 21873647, 31068361]; piperonyl butoxide [PMID 21873647]; pirinixic acid [PMID 21873647]; potassium dichromate [PMID 17547211]; propanal [PMID 26079696]; protein kinase inhibitor [PMID 21173233]; pyranone [PMID 21296074]; quercetin [PMID 20438634]; quinolin-8-ol [PMID 21632981]; raloxifene hydrochloride [PMID 19429434, 33269387]; rotenone [PMID 28374803, 29955902]; silicon dioxide [PMID 22300531, 23221170, 23806026, 25351596, 25895662, 29203145]; silver molecular entity [PMID 30096344]; sodium arsenite [PMID 25270620, 34032870]; sodium dodecyl sulfate [PMID 20146380, 31734321]; succimer [PMID 26378955]; sulforaphane [PMID 31838189, 35724838]; sunitinib [PMID 31533062]; temozolomide [PMID 31758290]; terbufos [PMID 21538558]; tert-butyl hydroperoxide [PMID 15336504].
TNFAIP3 is affected by testosterone [PMID 21592394]; tolbutamide [PMID 21873647]; toluene [PMID 20359517, 28245982]; trichloroethene [PMID 20359517, 33387578]; triclosan [PMID 30510588]; troglitazone [PMID 19140230]; trovafloxacin [PMID 32035082, 35537566]; urethane [PMID 28818685]; ursodeoxycholic acid [PMID 21146893]; valproic acid [PMID 23179753, 24383497, 25979313, 28001369]; vanadyl sulfate [PMID 16330358]; volatile organic compound [PMID 32699268]; withaferin A [PMID 20438634]; zoledronic acid [PMID 24714768].
TNFAIP3 is in a complex with G3BP1; RORA; TRAF1.